Organism: Oryctolagus cuniculus
Source: CORUM 5.0

Subunits:
- CALR
- TNFRSF1A
- TRADD

Complex: Calreticulin-Tnfr1-Tradd complex